diaminopimelate decarboxylase (Diaminopimelate decarboxylase, lysA, UniProt P00861)

Organism: Escherichia coli K-12
EC: 4.1.1.20
Copies in the complex: 4

Reactions catalysed:
meso-diaminopimelate + Hydrogen Ion => L-Lysine + Carbon dioxide

Function:
Involved in catalytic activity. Meso-2,6-diaminoheptanedioate = L-lysine + CO(2).